Curated chemical-gene interactions, Comparative Toxicogenomics Database
Organism: Canis lupus familiaris

The compound results in increased activity of protein:
- EDN1 (PMID 9918753)

Interactions in context:
- AGT protein modified form results in increased susceptibility to the compound (PMID 8021468)
- Deferoxamine inhibits the reaction [AGT protein modified form results in increased susceptibility to the compound] (PMID 8021468)
- Reactive Oxygen Species inhibits the reaction [AGT protein modified form results in increased susceptibility to the compound] (PMID 8021468)

Effects on cell and tissue processes:
- FLA 365 inhibits the reaction [the compound results in increased positive regulation of inositol 1,4,5-trisphosphate-sensitive calcium-release channel activity], in Pulmonary Artery, Muscle, Smooth, Vascular, Cells, Cultured (PMID 17640951)
- the compound results in increased positive regulation of inositol 1,4,5-trisphosphate-sensitive calcium-release channel activity, in Pulmonary Artery, Muscle, Smooth, Vascular, Cells, Cultured (PMID 17640951)
- Cyproheptadine inhibits the reaction [the compound results in increased vasoconstriction], in Leg, Skin, Blood Vessels (PMID 6627607)
- Epoprostenol inhibits the reaction [the compound results in increased vasoconstriction], in Coronary Vessels (PMID 6382148)
- Epoprostenol inhibits the reaction [the compound results in increased vasoconstriction], in Femoral Artery (PMID 6382148)
- GR 127935 inhibits the reaction [the compound results in increased vasoconstriction], in Carotid Artery, External (PMID 8938651)
- Isoflurane inhibits the reaction [the compound results in increased vasoconstriction], in Cerebral Arteries (PMID 1539859)
- Methysergide inhibits the reaction [the compound results in increased vasoconstriction], in Leg, Skin, Blood Vessels (PMID 6627607)
- Methysergide inhibits the reaction [the compound results in increased vasoconstriction], in Carotid Artery, External (PMID 8938651)
- Nimodipine inhibits the reaction [the compound results in increased vasoconstriction], in Basilar Artery (PMID 2911823)
- Phentolamine inhibits the reaction [the compound results in increased vasoconstriction], in Leg, Skin, Blood Vessels (PMID 6627607)
- the compound results in increased vasoconstriction, in Leg, Skin, Blood Vessels (PMID 6627607)
- the compound results in increased vasoconstriction, in Basilar Artery (PMID 2911823)
- the compound results in increased vasoconstriction, in Cerebral Arteries (PMID 1539859)
- the compound results in increased vasoconstriction, in Carotid Artery, External (PMID 8938651)
- the compound results in increased vasoconstriction, in Coronary Vessels (PMID 6382148)
- the compound results in increased vasoconstriction, in Femoral Artery (PMID 6382148)

Compound: Serotonin (MeSH D012701)
